cumene
Homo sapiens, Comparative Toxicogenomics Database, MeSH C015763

Cumene affects the localization of protein:
- GSTP1 (PMID 18409811)

Cumene results in decreased activity of protein:
- GSTP1 (PMID 18409811)
